Curated lipid reactions of one Mus musculus enzyme (SwissLipids):

1. 1 (3E)-nonenoyl-CoA => 1 (2E)-nonenoyl-CoA (RHEA:46069)

The entry described above is Eci2 (Enoyl-CoA delta isomerase 2, Q9WUR2), Mus musculus.